Reaction: (9Z)-octadecenoate + 1,2-Diacyl-sn-glycerol (1-hexadecanoyl,2-(11Z)-octadecenoyl, 16:0/18:1(11Z)) = Triacylglycerol (16:0/18:1(11Z)/18:1(9Z)) + H2O
Not balanced or not checked.
Compounds:
- (9Z)-octadecenoate (MNXM1364393; chebi:30823), C18H33O2, charge -1, SMILES CCCCCCCC/C=C\CCCCCCCC(=O)[O-]
- 1,2-Diacyl-sn-glycerol (1-hexadecanoyl,2-(11Z)-octadecenoyl, 16:0/18:1(11Z)) (MNXM145578; biggM:12dgr16018111Z)
- Triacylglycerol (16:0/18:1(11Z)/18:1(9Z)) (MNXM728648; seedM:cpd30566)
- H2O (WATER; mnx:WATER), H2O, charge 0, SMILES [H]O[H]

The same reaction in each source database:
- ModelSEED: H2O + Triacylglycerol (16:0/18:1(11Z)/18:1(9Z)) = H+ + 1,2-Diacyl-sn-glycerol (1-hexadecanoyl,2-(11Z)-octadecenoyl, 16:0/18:1(11Z)) + octadecenoate (18:1(9Z))

Names: triacylglycerol acylhydrolase (16:0/18:1(11Z)/18:1(9Z)); R_TAGAH16018111Z1819Z

Source identifiers: ModelSEED rxn35096
MetaNetX MNXR180840
